Pyridoxal 5'-phosphate salvage in Caulobacter vibrioides (strain ATCC 19089 / CIP 103742 / CB 15) (Caulobacter crescentus)

Class: Cofactor metabolism

Sub-pathway: pyridoxal 5'-phosphate from pyridoxamine 5'-phosphate
Step 1 of 1: Pyridoxine/pyridoxamine 5'-phosphate oxidase, gene pdxH (CC_0918), UniProt Q9A9Q6, EC 1.4.3.5
  pyridoxamine 5'-phosphate + O2 + H2O = pyridoxal 5'-phosphate + H2O2 + NH4(+) [RHEA:15817]
  pyridoxine 5'-phosphate + O2 = pyridoxal 5'-phosphate + H2O2 [RHEA:15149]
  Cofactors: FMN
  Evidence for the pathway: by sequence model

Sub-pathway: pyridoxal 5'-phosphate from pyridoxine 5'-phosphate
Step 1 of 1: Pyridoxine/pyridoxamine 5'-phosphate oxidase, gene pdxH (CC_0918), UniProt Q9A9Q6, EC 1.4.3.5
  pyridoxamine 5'-phosphate + O2 + H2O = pyridoxal 5'-phosphate + H2O2 + NH4(+) [RHEA:15817]
  pyridoxine 5'-phosphate + O2 = pyridoxal 5'-phosphate + H2O2 [RHEA:15149]
  Cofactors: FMN
  Function: Catalyzes the oxidation of either pyridoxine 5'-phosphate (PNP) or pyridoxamine 5'-phosphate (PMP) into pyridoxal 5'-phosphate (PLP).
  Evidence for the pathway: by sequence model
